Pathway: N-acetylneuraminate degradation
Organism: Aeromonas salmonicida (strain A449)

Class: Amino-sugar metabolism

Sub-pathway: D-fructose 6-phosphate from N-acetylneuraminate
Step 5 of 5: Glucosamine-6-phosphate deaminase, gene nagB (ASA_2828), UniProt A4SPM2, EC 3.5.99.6
  alpha-D-glucosamine 6-phosphate + H2O = beta-D-fructose 6-phosphate + NH4(+) [RHEA:12172]
  Regulation: Allosterically activated by N-acetylglucosamine 6-phosphate (GlcNAc6P).
  Function: Catalyzes the reversible isomerization-deamination of glucosamine 6-phosphate (GlcN6P) to form fructose 6-phosphate (Fru6P) and ammonium ion.
  Evidence for the pathway: by sequence model
